# creatinine iminohydrolase
KEGG reaction R02922

Equation:
Creatinine + H2O <=> N-Methylhydantoin + Ammonia

Compounds:
* H2O (C00001, H2O)
* Ammonia (C00014, NH3)
* Creatinine (C00791, C4H7N3O)
* N-Methylhydantoin (C02565, C4H6N2O2)

Substrate-product pairs:
* Creatinine / N-Methylhydantoin (RC00809)

Pathways:
* Arginine and proline metabolism (map00330)
* Metabolic pathways (map01100)

Enzymes:
* creatinine deaminase (EC 3.5.4.21)

Orthologs:
* cytosine/creatinine deaminase (codA, K01485): E. coli codA
* cytosine/creatinine deaminase (FCY1, K03365): budding yeast FCY1

Cross-references:
* RHEA: 12684
